Text mining of the figure suggests these Homo sapiens genes: BID, GPR78, ATF4, ATF6

Caption: Schematic diagram of the mechanism of KP regulating LXRα-LPCAT3 signaling pathway. KP intervention suppressed endoplasmic reticulum stress. The LXR-LPCAT3-ERS pathway is activated when induced by HFD or PA/OA. This allows unfolded proteins to accumulate in the ER. At the same time, GPR78 dissociates from PERK, IRE1, and ATF6, and then binds to the unfolded protein. The dissociated PERK, IRE1 and ATF6 were activated. CHOP-induced apoptosis occurs when PERK, IRE1, ATF6 and their downstream pathways are continuously activated. The expression of LXR and LPCAT3 decreased significantly when treated with KP, and then the unfolded protein decreased, PERK, IRE1 and ATF6 dissociated from GRP78 decreased. Abbreviations: HFD: high fat diet, PA/OA: Palmitic acid/Oleic acid, LPCAT3: lysophosphatidylcholine acyltransferase 3, LXR α: liver X receptor alpha, PERK: protein kinase R-like ER kinase, Eif-2α: eukaryotic translation initiation factor 2α, ATF6: activating transcription factor 6, IRE1: inositol-requiring enzyme 1, XBP1: X-box-binding protein 1, ATF4: activating transcription factor 4, CHOP: C/EBP homologous protein, ERAD: Endoplasmic reticulum-associated degradation.
Paper: Kaempferol Alleviates Steatosis and Inflammation During Early Non-Alcoholic Steatohepatitis Associated With Liver X Receptor α-Lysophosphatidylcholine Acyltransferase 3 Signaling Pathway. Hongjiao Xiang, et al. Front Pharmacol. 2021;12:690736. PMC8273916, F8
Pathway figure: Kaempferol Alleviates Steatosis and Inflammation During Early Non-Alcoholic Steatohepatitis Associated With Liver X Receptor Alpha-Lysophosphatidylcholine Acyltransferase 3 Signaling Pathway
